Possible Homo sapiens genes, matched automatically to the figure's text: ULK1, MTOR, PDK1, TSC1, RHEB

Caption: Alteration of mTOR signalling pathway post TBI.
Paper: What Happens in TBI? A Wide Talk on Animal Models and Future Perspective. Satyabrata Kundu, et al. Curr Neuropharmacol. 2023 Apr 12;21(5). PMC10286592, F3
Pathway figure: Alteration of mTOR signalling pathway post TBI
